proatranorin V (cpd47010) in ModelSEED biochemistry

formula C19H20O9, charge 0, mass 392.362; SMILES COC(=O)c1c(C)cc(OC(=O)c2c(C)cc(O)c(C(O)O)c2O)c(C)c1O; InChIKey RCCOWXWGBKTRPE-UHFFFAOYSA-N

MetaCyc CPD-25211

Formed in:
- O2 + Reduced flavin + proatranorin IV <=> H2O + H+ + Flavin + proatranorin V (rxn60285)
Consumed in:
- proatranorin V => H2O + atranorin (rxn57354)